One subsystem of Koduru2022 - Lactococcus lactis subsp. cremoris MG1363 (BioModels MODEL2210190011), a genome-scale metabolic model of Lactococcus lactis: 18 reactions and 18 genes.

1. UDP N acetylmuramoyl L alanyl D glutamate lysine synthetase alpha glutamate, EC 6.3.2.7
   ATP + L_Lysine + UDP N acetylmuramoyl L alanyl D glutamate → ADP + H + Phosphate + UDP N acetylmuramoyl L alanyl D glutamyl L lysine  (cytosol)
   Genes: COBRAProtein541 [LLMG_RS07395] or COBRAProtein540 [LLMG_RS09965]

2. UDP N acetylmuramoyl L alanyl D glutamyl L lysyl D alanyl D alanine synthetase alpha glutamate, EC 6.3.2.10
   D Alanyl D alanine + ATP + UDP N acetylmuramoyl L alanyl D glutamyl L lysine → ADP + Phosphate + UDP N acetylmuramoyl L alanyl D glutamyl L lysyl D alanyl D alanine  (cytosol)
   Genes: COBRAProtein559 [LLMG_RS01860] or COBRAProtein560 [LLMG_RS11795]

3. phospho N acetylmuramoyl pentapeptide transferase alpha glutamate, EC 2.7.8.13
   UDP N acetylmuramoyl L alanyl D glutamyl L lysyl D alanyl D alanine + Undecaprenyl_phosphate → Undecaprenyl diphospho N acetylmuramoyl L alanyl D glutamyl L lysyl D alanyl D alanine + UMP  (cytosol)
   Genes: COBRAProtein407 [LLMG_RS08440]

4. UDP N acetylglucosamine N acetylmuramyl pentapeptide pyrophosphoryl undecaprenol N acetylglucosamine transferase, EC 2.4.1.227
   Undecaprenyl diphospho N acetylmuramoyl L alanyl D glutamyl L lysyl D alanyl D alanine + UDP N acetyl D glucosamine → H + Undecaprenyl diphospho N acetylmuramoyl N acetylglucosamine L alanyl D glutamyl L lysyl D alanyl D alanine + UDP  (cytosol)
   Genes: COBRAProtein544 [LLMG_RS04660]

5. UDP N acetylglucosamine 1 carboxyvinyltransferase, EC 2.5.1.7
   Phosphoenolpyruvate + UDP N acetyl D glucosamine → Phosphate + UDP N acetyl 3 O 1 carboxyvinyl D glucosamine  (cytosol)
   Genes: COBRAProtein543 [LLMG_RS02630] or COBRAProtein542 [LLMG_RS01685]

6. undecaprenyldiphospho-muramoylpentapeptide beta-N-acetylglucosaminyltransferase, EC 2.4.1.227
   Undecaprenyl-diphospho-N-acetylmuramoyl-L-alanyl-gamma-D-glutamyl-L-lysyl-D-alanyl-D-alanine + UDP N acetyl D glucosamine → H + Undecaprenyl-diphospho-N-acetylmuramoyl-(N-acetylglucosamine)-L-alanyl-gamma-D-glutamyl-L-lysyl-D-alanyl-D-alanine + UDP  (cytosol)
   Genes: COBRAProtein544 [LLMG_RS04660]

7. peptidoglycan glycosyltransferase, EC 2.4.1.129
   Undecaprenyl-diphospho-N-acetylmuramoyl-(N-acetylglucosamine)-L-alanyl-gamma-D-glutamyl-L-lysyl-D-alanyl-D-alanine → Undecaprenyl_diphosphate + peptido1-LLA  (cytosol)
   Genes: COBRAProtein685 [o] or COBRAProtein685 [o]

8. undecaprenyl diphosphatase, EC 3.6.1.27
   H2O + Undecaprenyl_diphosphate → H + Phosphate + Undecaprenyl_phosphate  (cytosol)

9. UDP N acetylglucosamineundecaprenylphosphate N acetylglucosamine 1 phosphate transferase, EC 2.7.8.33
   UDP N acetyl D glucosamine + Undecaprenyl_phosphate → UMP + Undecaprenyl diphospho N acetyl glucosamine  (cytosol)
   Genes: COBRAProtein16 [LLMG_RS09905]

10. phospho-N-acetylmuramoyl-pentapeptide-transferase (meso-2, EC 2.7.8.13
   Undecaprenyl_phosphate + UDP-N-acetylmuramoyl-L-alanyl-D-glutamyl-meso-2,6-diaminopimeloyl-D-alanyl-D-lactate → Undecaprenyl-diphospho-N-acetylmuramoyl-L-alanyl-D-glutamyl-meso-2,6-diaminopimeloyl-D-alanyl-D-lactate + UMP  (cytosol)
   Genes: COBRAProtein407 [LLMG_RS08440]

11. UAGPT5, EC 2.4.1.227
   UDP N acetyl D glucosamine + Undecaprenyl-diphospho-N-acetylmuramoyl-L-alanyl-D-glutamyl-meso-2,6-diaminopimeloyl-D-alanyl-D-lactate → H + Undecaprenyl-diphospho-N-acetylmuramoyl-(N-acetylglucosamine)-L-alanyl-D-glutamyl-meso-2,6-diaminopimeloyl-D-alanyl-D-lactate + UDP  (cytosol)
   Genes: COBRAProtein544 [LLMG_RS04660]

12. peptidoglycan glycosyltransferase, EC 2.4.1.129
   Undecaprenyl-diphospho-N-acetylmuramoyl-(N-acetylglucosamine)-L-alanyl-D-glutamyl-meso-2,6-diaminopimeloyl-D-alanyl-D-lactate → peptidoglycan with D-lac as C-terminal residue to form pentadepsipeptide + Undecaprenyl_diphosphate  (cytosol)
   Genes: (COBRAProtein425 [LLMG_RS02600] and COBRAProtein427 [LLMG_RS11990] and COBRAProtein426 [LLMG_RS08445]) or (COBRAProtein425 [LLMG_RS02600] and COBRAProtein427 [LLMG_RS11990] and COBRAProtein423 [LLMG_RS01845])

13. undecaprenol kinase, EC 2.7.1.66
   ATP + Undecaprenol → ADP + H + Undecaprenyl_phosphate  (cytosol)
   Genes: COBRAProtein550 [LLMG_RS07635] or COBRAProtein551 [LLMG_RS12440]

14. UDP-N-acetylmuramoyl-L-alanyl-D-glutamyl-L-lysine:alanyl-D-alanine ligase (ADP-forming), EC 6.3.2.10
   D Alanyl D alanine + ATP + UDP-N-acetylmuramoyl-L-alanyl-gamma-D-glutamyl-L-lysine → ADP + H + Phosphate + UDP-N-acetylmuramoyl-L-alanyl-gamma-D-glutamyl-L-lysyl-D-alanyl-D-alanine  (cytosol)
   Genes: COBRAProtein559 [LLMG_RS01860] or COBRAProtein560 [LLMG_RS11795]

15. D-alanine-D-alanine dipeptidase, EC 3.4.17.14
   D Alanyl D alanine + H2O → 2 D-Alanine  (cytosol)
   Genes: COBRAProtein609 [LLMG_RS12915]

16. D-alanyl-D-alanine carboxypeptidase, EC 3.4.17.8
   H2O + UDP-N-acetylmuramoyl-L-alanyl-D-glutamyl-meso-2,6-diaminopimeloyl-D-alanyl-D-alanine ⇌ D-Alanine + UDP-N-acetylmuramoyl-L-alanyl-D-gamma-glutamyl-meso-2,6-diaminopimelate-D-alanine  (cytosol)
   Genes: COBRAProtein626 [LEUM_RS01710] or COBRAProtein609 [LLMG_RS12915]

17. serine-type D-Ala-D-Ala carboxypeptidase, EC 3.4.16.4
   H2O + peptido1_LLA → D-Alanine + peptido_LLA  (cytosol)
   Genes: COBRAProtein609 [LLMG_RS12915]

18. GDP-mannose mannosyl hydrolase
   H2O + gdpman → GDP + H + D-Mannose  (cytosol)
   Genes: COBRAProtein685 [o] or COBRAProtein685 [o] or COBRAProtein685 [o] or COBRAProtein685 [o]

Genes: COBRAProtein16, COBRAProtein407, COBRAProtein685, COBRAProtein541, COBRAProtein540, COBRAProtein543, COBRAProtein542, COBRAProtein544, COBRAProtein550, COBRAProtein551, COBRAProtein559, COBRAProtein560, COBRAProtein425, COBRAProtein427, COBRAProtein426, COBRAProtein423, COBRAProtein609, COBRAProtein626

Subsystem: Peptidoglycan biosynthesis